# 6-deoxy-6-sulfogluconolactonase
KEGG ortholog K28632
EC: 3.1.1.99

## Reactions catalysed
6-Deoxy-6-sulfo-D-glucono-1,5-lactone + H2O <=> 6-Deoxy-6-sulfo-D-gluconate (R11242)

## Pathways
Sulfoquinovose metabolism (map00566)
Metabolic pathways (map01100)

## Modules
Sulfoquinovose degradation, sulfoglycolytic Entner-Doudoroff pathway, sulfoquinovose => (S)-3-sulfolactate (M01050)
